Sco-GEM: Pyruvate metabolism
Organism: Streptomyces coelicolor A3(2)
11 reactions and 20 genes.
The model file names no subsystems; reactions are grouped by the subsystem or pathway that their identifiers have in BiGG, VMH, KEGG or MetaCyc, so a group may be only a fragment of its pathway.

reaction | equation | compartment | EC | gene rule | PMID
alcohol dehydrogenase (ethanol) | Ethanol + NAD+ ⇌ Acetaldehyde + H+ + NADH | cytoplasm | 1.1.1.1 | SCJ12.11c [SCO0199] or SCO0259 or 2SC7G11.24 [SCO5262] or SC9H11.16c. [SCO7362] or SCO1705 | -
formate hydrogenlyase complex | Formate + H+ → CO2 + H2 | cytoplasm | - | G_SCO6820 [SCO6820] | -
D-lactate dehydrogenase (cytochrome) | 2 Ferricytochrome c + D-Lactate → 2 Ferrocytochrome c + 2 H+ + Pyruvate | cytoplasm | 1.1.2.4 | G_SCO5966 [SCO5966] | -
D-lactate dehydrogenase | D-Lactate + NAD+ ⇌ H+ + NADH + Pyruvate | cytoplasm | 1.1.1.28 | SCO2118 or SCO3594 | -
Pyruvate dehydrogenase (cytochrome) | H2O + Pyruvate + Ubiquinone → Acetate + CO2 + ubiquinol-8 | cytoplasm | 1.2.5.1 | SC1A9.19 [SCO6155] or SC6D11.08 [SCO7412] | -
acetate kinase | Acetate + ATP ⇌ Acetyl phosphate + ADP | cytoplasm | 2.7.2.1 | SCO5424 | -
phosphotransacetylase | Acetyl-CoA + Phosphate ⇌ Acetyl phosphate + CoA | cytoplasm | 2.3.1.8 | SCO5425 | -
acetyl-CoA synthetase | Acetate + ATP + CoA → Acetyl-CoA + AMP + Diphosphate | cytoplasm | 6.2.1.1 | SCO3563 or SC2G5.16 [SCO6195] | -
methylglyoxal reductase;methylglyoxal reductase (NADH-dependent) | (R)-lactaldehyde + NAD+ ⇌ H+ + methylglyoxal + NADH | cytoplasm | 1.1.1.78 | G_SCO2824 [SCO2824] | -
methylglyoxal oxidase | H2O + methylglyoxal + NAD+ → 2 H+ + NADH + Pyruvate | cytoplasm | 1.2.1.23 | SCE65.22 [SCO3486] or G_SCO6441 [SCO6441] | -
oxaloacetate carboxy-lyase (pyruvate-forming) | H+ + Oxaloacetate → CO2 + Pyruvate | cytoplasm | 1.1.1.38 | SCE59.10c [SCO2951] or 2SC7G11.23 [SCO5261] | -

Genes: SCO5424, SCO3563, SC2G5.16, SCJ12.11c, SCO0259, 2SC7G11.24, SC9H11.16c., SCO1705, G_SCO6820, G_SCO5966, G_SCO2824, SCO2118, SCO3594, SCE65.22, G_SCO6441, SCE59.10c, 2SC7G11.23, SC1A9.19, SC6D11.08, SCO5425